Organism: Mus musculus

Receptors in cell-cell communication lists:
1. Il13ra1 (Interleukin-13 receptor subunit alpha-1): listed by Baccin 2020, Cain 2020, CellChatDB v2, CellTalkDB, ConnectomeDB2025, Ding 2016, NicheNet v1, OmniPath ligrecextra, Skelly 2018, Yuzwa 2016; IL4 signalling; secreted signaling; KEGG: mmu04060; inferred from the human pair; stimulation; Interleukin; secreted ligand; curators' verdict: not expressed; PMID 12704343, 11278629, 18451175, 20856220, 18243101, 21097505, 26192618, 9013879, 8910586, 21469115, 20223216, 12401408, 7521688, 18250477, 16413922, 33961781, 21840487, 14657224, 26755705, 19833085, 14610620, 17485448, 20406969, 23390297, 24091328, 7543512, 23124025, 12223527, 15099563, 11313257, 9535722, 16243976, 17404308, 26554818, 10485906, 20510870, 21115385, 20184663, 7512720, 23180781, 27216177, 23331499, 11867689, 24030977
2. Il13ra2 (Interleukin-13 receptor subunit alpha-2): listed by Baccin 2020, Cain 2020, CellChatDB v2, CellTalkDB, ConnectomeDB2025, NicheNet v1, OmniPath ligrecextra, Skelly 2018, Yuzwa 2016; IL4 signalling; secreted signaling; KEGG: mmu04060; inferred from the human pair; stimulation; Interleukin; secreted ligand; curators' verdict: not expressed; PMID 26471366, 20223216, 18451175, 12704343, 21097505, 26192618, 8663118, 12401408, 23972995, 22952195, 14657224, 26755705, 14985454, 11003391, 14610620, 12223527, 11313257, 15099563, 9535722, 20184663, 23180781, 27629921, 23331499, 18250477
3. Il2rg (Cytokine receptor common subunit gamma): listed by Baccin 2020, Cain 2020, ConnectomeDB2025, Ding 2016, LIANA mouse consensus, NicheNet v1, OmniPath ligrecextra; inferred from the human pair; Interleukin; secreted ligand; curators' verdict: not expressed; PMID 8920992
4. Il4ra: listed by Baccin 2020, CellTalkDB, ConnectomeDB2025, Ding 2016, NicheNet v1, Skelly 2018, Yuzwa 2016; inferred from the human pair; Interleukin; secreted ligand; curators' verdict: not expressed; PMID 12704343, 11709756
5. [this ligand]+Il13ra1+Il4ra: listed by LIANA mouse consensus
6. Il13ra1+Il4ra: listed by LIANA mouse consensus
7. Il13ra2+Il4ra: listed by LIANA mouse consensus
8. Il4r (Interleukin-4 receptor subunit alpha): listed by OmniPath ligrecextra; stimulation; PMID 12704343, 33961781, 11709756, 22952195, 8910586, 7721786, 19880493, 11313257, 26554818, 8920992, 18243101
9. Il4ra+Il13ra1: listed by CellChatDB v2; IL4 signalling; secreted signaling; KEGG: mmu04060
10. Il4ra+Il13ra2: listed by CellChatDB v2; IL4 signalling; secreted signaling; KEGG: mmu04060
11. Tmem219 (Insulin-like growth factor-binding protein 3 receptor): listed by LIANA mouse consensus
12. Vcam1 (Vascular cell adhesion protein 1): listed by NicheNet v1; predicted

Ligand: Il13
Protein name: Interleukin-13